EFG1 regulon (part 1 of 3)
Candida parapsilosis CDC317, YEASTRACT+

Systematic name: CPAR2_701620
Targets: 4169 genes: 1276 with DNA binding evidence, 3787 with expression evidence, 894 with both
Sign: positive means that the factor raises the gene's expression

ChIP-seq (direct evidence; PMID 23895281). Strain CDC317. Condition: YPD growth, 30ºC. Genes bound (1276):
ACO1, ARG1, ARO4, BCR1, BUD16, CFL5, CHA1, COF1, COX15, COX4, CPAR2_100090, CPAR2_100330, CPAR2_100350, HBT4, CPAR2_100490, CPAR2_100560, CPAR2_100650, CPAR2_100660, CPAR2_100670, CPAR2_100770, CPAR2_100830, CPAR2_100940, CPAR2_100950, CPAR2_100980, CPAR2_100990,
CPAR2_101020, CPAR2_101050, CPAR2_101060, CPAR2_101110, CPAR2_101120, CPAR2_101240, CPAR2_101330, CPAR2_101340, CPAR2_101350, CPAR2_101620, CPAR2_101670, CPAR2_101680, CPAR2_101760, CPAR2_101860, CPAR2_101890, CPAR2_101900, CPAR2_101960, CPAR2_101970, CPAR2_101990, CPAR2_102000, CPAR2_102020, CPAR2_102030, CPAR2_102040, CPAR2_102050, CPAR2_102060,
CPAR2_102120, CPAR2_102210, CPAR2_102220, CPAR2_102270, CPAR2_102280, CPAR2_102350, CPAR2_102400, CPAR2_102440, CPAR2_102470, CPAR2_102480, CPAR2_102560, CPAR2_102750, CPAR2_102780, CPAR2_102830, CPAR2_102850, CPAR2_102930, CPAR2_103050, CPAR2_103080, CPAR2_103260, CPAR2_103270, CPAR2_103410, CPAR2_103430, CPAR2_103440, CPAR2_103640, CPAR2_103650,
HAC1, CPAR2_103750, CPAR2_103900, CPAR2_103920, CPAR2_103930, CPAR2_103960, CPAR2_103970, CPAR2_103980, CPAR2_104150, CPAR2_104190, CPAR2_104250, CPAR2_104280, CPAR2_104290, CPAR2_104300, CPAR2_104430, CPAR2_104440, CPAR2_104450, CPAR2_104460, CPAR2_104600, CPAR2_104620, CPAR2_104680, CPAR2_104690, CPAR2_104740, CPAR2_104750, CPAR2_104930,
CPAR2_104940, CPAR2_104950, CPAR2_104970, CPAR2_104980, CPAR2_105000, CPAR2_105010, CPAR2_105060, CPAR2_105070, CPAR2_105080, CPAR2_105150, CPAR2_105360, CPAR2_105370, CPAR2_105430, CPAR2_105470, CPAR2_105560, CPAR2_105670, CPAR2_105690, CPAR2_105700, CPAR2_105730, CPAR2_105740, CPAR2_105750, CPAR2_105760, CPAR2_105860, CPAR2_105910, CPAR2_105960,
CPAR2_105970, CPAR2_105990, CPAR2_106110, CPAR2_106120, CPAR2_106190, CPAR2_106200, FKS1, CPAR2_106530, CPAR2_106550, CPAR2_106560, CPAR2_106600, CPAR2_106610, CPAR2_106900, CPAR2_106920, CPAR2_106930, SSA2, CPAR2_106950, CPAR2_106960, CPAR2_107010, CPAR2_107020, CPAR2_107030, CPAR2_107090, CPAR2_107100, CPAR2_107150, CPAR2_107160,
CPAR2_107170, CPAR2_107270, CPAR2_107300, CPAR2_107320, CPAR2_107330, CPAR2_107350, CPAR2_107360, CPAR2_107500, CPAR2_107580, CPAR2_107620, CPAR2_107630, CPAR2_107900, CPAR2_107930, CPAR2_107940, CPAR2_107960, CPAR2_108050, CPAR2_108060, CPAR2_108230, CPAR2_108270, CPAR2_108280, CPAR2_108320, CPAR2_108370, CPAR2_108520, ECM33, CPAR2_108770,
CPAR2_108840, CPAR2_108880, CPAR2_108890, CPAR2_109210, CPAR2_109220, CPAR2_109250, CPAR2_109260, CPAR2_109270, CPAR2_109410, CPAR2_109500, CPAR2_109510, CPAR2_109580, CPAR2_109590, CPAR2_109600, CPAR2_109630, CPAR2_109650, PHR2, CPAR2_109680, CPAR2_109800, CPAR2_109900, CPAR2_109910, CPAR2_109920, CPAR2_109930, CPAR2_109990, CPAR2_110000,
CPAR2_110010, CPAR2_110150, CPAR2_110160, CPAR2_110170, CPAR2_110210, CPAR2_110280, CPAR2_110290, CPAR2_110300, CPAR2_110310, CPAR2_110360, CPAR2_110370, CPAR2_110420, CPAR2_110430, CPAR2_200150, CPAR2_200280, CPAR2_200500, CPAR2_200520, CPAR2_200580, CPAR2_200640, CPAR2_200740, CPAR2_200780, UGA3, CPAR2_200830, CPAR2_200840, CPAR2_200930,
CPAR2_200970, CPAR2_201020, CPAR2_201030, CPAR2_201290, ERG2, CPAR2_201500, CPAR2_201510, CPAR2_201540, CPAR2_201900, CPAR2_201910, CPAR2_201920, CPAR2_202000, CPAR2_202070, CPAR2_202110, CPAR2_202120, CPAR2_202130, CPAR2_202250, CPAR2_202260, CPAR2_202420, CPAR2_202440, CPAR2_202450, CPAR2_202480, CPAR2_202490, CPAR2_202500, CPAR2_202530,
CPAR2_202540, CPAR2_202550, CPAR2_202580, CPAR2_202620, CPAR2_202640, CPAR2_202700, CPAR2_202710, CPAR2_202800, CPAR2_202850, CPAR2_202860, CPAR2_202930, CPAR2_202940, CPAR2_202950, CPAR2_203050, CPAR2_203060, CPAR2_203160, CPAR2_203210, CPAR2_203220, CPAR2_203310, CPAR2_203320, CPAR2_203350, CPAR2_203360, CPAR2_203480, CPAR2_203490, GND1,
CPAR2_203530, CPAR2_203540, CPAR2_203580, CPAR2_203610, CPAR2_203720, CPAR2_204170, CPAR2_204180, CPAR2_204190, CPAR2_204200, CPAR2_204260, CPAR2_204270, CPAR2_204300, CPAR2_204310, CPAR2_204330, CPAR2_204340, CPAR2_204380, CPAR2_204390, CPAR2_204400, CPAR2_204420, CPAR2_204580, CPAR2_204620, CPAR2_204630, CPAR2_204690, CPAR2_204700, CPAR2_204730,
CPAR2_204740, HBT2, CPAR2_204850, CPAR2_204890, CPAR2_204950, CPAR2_204960, CPAR2_204970, CPAR2_205040, CPAR2_205050, CPAR2_205070, CPAR2_205110, CPAR2_205120, CPAR2_205150, CPAR2_205160, CPAR2_205170, CPAR2_205180, CPAR2_205440, CPAR2_205570, CPAR2_205610, CPAR2_205690, CPAR2_205850, CPAR2_205860, CPAR2_205960, CPAR2_206000, CPAR2_206020,
CPAR2_206120, CPAR2_206130, CPAR2_206250, CPAR2_206270, CPAR2_206280, CPAR2_206290, CPAR2_206320, CPAR2_206330, CPAR2_206480, CPAR2_206490, CPAR2_206500, CPAR2_206570, CPAR2_206630, CPAR2_206720, CPAR2_206730, CPAR2_206740, CPAR2_206780, CPAR2_206800, CPAR2_206810, CPAR2_206920, CPAR2_207040, CPAR2_207050, CPAR2_207060, CPAR2_207090, CPAR2_207100,
CPAR2_207110, CPAR2_207200, CPAR2_207210, CPAR2_207300, CPAR2_207530, CPAR2_207580, CPAR2_207590, CPAR2_207700, CPAR2_207720, CPAR2_207750, CPAR2_207760, CPAR2_207770, CPAR2_207780, CPAR2_207790, CPAR2_207800, CPAR2_207810, CPAR2_207820, CPAR2_207830, CPAR2_207850, CPAR2_207860, CPAR2_207870, CPAR2_207900, CPAR2_207910, CPAR2_207940, CPAR2_207980,
CPAR2_207990, CPAR2_208020, CPAR2_208100, CPAR2_208110, CPAR2_208120, CPAR2_208140, CPAR2_208160, CPAR2_208190, CPAR2_208200, CPAR2_208270, CPAR2_208460, CPAR2_208500, CPAR2_208620, CPAR2_208770, CPAR2_208780, CPAR2_208800, CPAR2_208860, CPAR2_208870, CPAR2_208960, CPAR2_208970, CPAR2_209020, CPAR2_209050, CPAR2_209060, CPAR2_209100, CPAR2_209360,
CPAR2_209570, CPAR2_209580, CPAR2_209690, CPAR2_209730, CPAR2_209740, CPAR2_209750, CPAR2_209780, CPAR2_210000, CPAR2_210010, CPAR2_210130, CPAR2_210140, CPAR2_210230, CPAR2_210240, CPAR2_210310, CPAR2_210320, CPAR2_210360, CPAR2_210370, CPAR2_210390, CPAR2_210400, CPAR2_210410, CPAR2_210460, CPAR2_210470, CPAR2_210520, CPAR2_210610, CPAR2_210620,
CPAR2_210680, CPAR2_210690, CPAR2_210870, CPAR2_210890, CPAR2_211030, CPAR2_211130, CPAR2_211230, CPAR2_211350, CPAR2_211380, CPAR2_211420, CPAR2_211430, CPAR2_211470, CPAR2_211480, CPAR2_211640, CPAR2_211650, CPAR2_211730, CPAR2_211750, CPAR2_211760, CPAR2_211770, CPAR2_211830, CPAR2_211840, CPAR2_211920, CPAR2_211990, CPAR2_212000, CPAR2_212110,
CPAR2_212120, CPAR2_212160, CPAR2_212180, CPAR2_212350, CPAR2_212500, CPAR2_212520, CPAR2_212530, CPAR2_212620, CPAR2_212750, CPAR2_212850, CPAR2_212860, CPAR2_212870, CPAR2_212880, CPAR2_213060, CPAR2_213070, CPAR2_213100, CPAR2_213180, CPAR2_213420, CPAR2_213430, CPAR2_213530, CPAR2_213540, CPAR2_213600, NDT80, CPAR2_213650, CPAR2_213850,
CPAR2_213910, CPAR2_213920, CPAR2_213930, CPAR2_214000, CPAR2_214010, CPAR2_214040, CPAR2_300080, CPAR2_300100, CPAR2_300180, CPAR2_300190, CPAR2_300250, CPAR2_300260, CPAR2_300340, CPAR2_300350, CPAR2_300420, CPAR2_300430, CPAR2_300470, CPAR2_300480, CPAR2_300560, CPAR2_300570, CPAR2_300660, CPAR2_300670, CPAR2_300790, CPAR2_300800, CPAR2_300910,
CPAR2_300920, CPAR2_301020, CPAR2_301030, CPAR2_301150, CPAR2_301160, CPAR2_301170, CPAR2_301180, CPAR2_301310, CPAR2_301320, CPAR2_301330, CPAR2_301350, CPAR2_301390, CPAR2_301430, CPAR2_301440, CPAR2_301470, CPAR2_301520, CPAR2_301530, CPAR2_301600, CPAR2_301610, CPAR2_301640, CPAR2_301730, CPAR2_301740, CPAR2_301750, CPAR2_301860, CPAR2_302060,
CPAR2_302100, CPAR2_302110, CPAR2_302170, CPAR2_302230, CPAR2_302240, CPAR2_302510, CPAR2_302520, CPAR2_302540, CPAR2_302550, CPAR2_302555, CPAR2_302560, CPAR2_302570, CPAR2_302580, CPAR2_302620, CPAR2_302640, CPAR2_302740, CPAR2_302790, CPAR2_302800, CPAR2_302880, CPAR2_302890, CPAR2_302960, CPAR2_302990, CPAR2_303000, CPAR2_303270, CPAR2_303280,
CPAR2_303300, CPAR2_303400, CPAR2_303410, CPAR2_303520, CPAR2_303530, CPAR2_303670, CPAR2_303750, CPAR2_303760, CPAR2_303770, CPAR2_303780, CPAR2_303820, CPAR2_303830, CPAR2_303840, CPAR2_303850, CPAR2_303860, CPAR2_303870, CPAR2_303880, CPAR2_303980, CPAR2_304010, CPAR2_304020, CPAR2_304080, CPAR2_304090, CPAR2_304100, CPAR2_304150, CPAR2_304160,
CPAR2_304220, CPAR2_304230, CPAR2_304300, CPAR2_304310, CPAR2_400030, CPAR2_400150, CPAR2_400160, CPAR2_400240, CPAR2_400250, CPAR2_400330, CPAR2_400400, CPAR2_400410, CPAR2_400500, CPAR2_400510, CPAR2_400570, CPAR2_400620, CPAR2_400630, CPAR2_400880, CPAR2_400920, CPAR2_400970, CPAR2_400980, CPAR2_401140, CPAR2_401150, CPAR2_401180, CPAR2_401190,
CPAR2_401210, CPAR2_401220, CPAR2_401230, CPAR2_401290, CPAR2_401320, CPAR2_401330, CPAR2_401340, CPAR2_401360, CPAR2_401370, CPAR2_401380, CPAR2_401390, CPAR2_401420, CPAR2_401460, CPAR2_401470, CPAR2_401500, CPAR2_401540, CPAR2_401550, CPAR2_401560, CPAR2_401610, CPAR2_401660, CPAR2_401740, CPAR2_401960, CPAR2_402070, CPAR2_402080, CPAR2_402090,
CPAR2_402120, CPAR2_402280, CPAR2_402450, CPAR2_402460, CPAR2_402470, CPAR2_402610, CPAR2_402890, CPAR2_403110, CPAR2_403150, CPAR2_403160, CPAR2_403210, CPAR2_403220, CPAR2_403280, CPAR2_403290, CPAR2_403470, HWP1, CPAR2_403590, CPAR2_403600, CPAR2_403610, CPAR2_403810, CPAR2_403820, CPAR2_403880, CPAR2_403920, CPAR2_403960, CPAR2_404080,
CPAR2_404090, CPAR2_404100, CPAR2_404110, CPAR2_404120, CPAR2_404190, CPAR2_404240, CPAR2_404390, CPAR2_404400, CPAR2_404490, CPAR2_404500, CPAR2_404550, CPAR2_404580, CPAR2_404660, CPAR2_404740, CPAR2_404750, CPAR2_404760, ALS6, ALS7, CPAR2_404820, CPAR2_404830, CPAR2_404840, CPAR2_404880, CPAR2_404940, CPAR2_405050, CPAR2_405080,
CPAR2_405140, CPAR2_405150, CPAR2_405160, CPAR2_405190, CPAR2_405240, CPAR2_405250, CPAR2_405260, CPAR2_405270, CPAR2_405280, CPAR2_405330, CPAR2_405340, CPAR2_405390, CPAR2_405400, CPAR2_405410, CPAR2_405470, CPAR2_405480, CPAR2_405490, CPAR2_405500, NCE102, CPAR2_405570, CPAR2_405730, CPAR2_405750, CPAR2_405760, CPAR2_405950, CPAR2_405960,
CPAR2_406030, CPAR2_406050, CPAR2_406110, CPAR2_406120, CPAR2_406140, CPAR2_406160, CPAR2_406530, CPAR2_406540, CPAR2_406700, CPAR2_406960, CPAR2_406970, CPAR2_407060, CPAR2_407070, CPAR2_407130, CPAR2_407140, CPAR2_407170, CPAR2_407200, CPAR2_407210, CPAR2_407320, MP65, CPAR2_407450, CPAR2_407490, CPAR2_407570, CPAR2_407590, CPAR2_407630,
CPAR2_407640, CPAR2_407750, CPAR2_407870, CPAR2_407880, CPAR2_407920, CPAR2_407930, CPAR2_407950, CPAR2_407960, CPAR2_407970, CPAR2_407980, CPAR2_500020, CPAR2_500160, CPAR2_500170, CPAR2_500220, CPAR2_500390, CPAR2_500400, CPAR2_500410, CPAR2_500480, CPAR2_500490, CPAR2_500500, CPAR2_500550, CPAR2_500610, CPAR2_500620, CPAR2_500720, CPAR2_500870,
CPAR2_500880, CPAR2_500890, CPAR2_500910, SAP10, CPAR2_500930, CPAR2_501030, CPAR2_501110, CPAR2_501290, CPAR2_501370, CPAR2_501460, CPAR2_501470, CPAR2_501500, CPAR2_501520, CPAR2_501580, CPAR2_501590, CPAR2_501600, CPAR2_501610, CPAR2_501670, CPAR2_501680, CPAR2_501710, CPAR2_501720, CPAR2_501800, CPAR2_501870, CPAR2_502050, CPAR2_502060,
CPAR2_502070, CPAR2_502110, CHT22, CHT21, CHT2, CPAR2_502170, CPAR2_502180, CPAR2_502250, CPAR2_502260, CPAR2_502270, CPAR2_502280, CPAR2_502290, CPAR2_502310, CPAR2_502340, CPAR2_502420, CPAR2_502430, CPAR2_502460, CPAR2_502470, CPAR2_502700, CPAR2_502780, CPAR2_502790, CPAR2_502800, CPAR2_502810, CPAR2_502860, CPAR2_502870,
CPAR2_502880, CPAR2_502960, CPAR2_503020, CPAR2_503030, CPAR2_503410, CPAR2_503420, CPAR2_503480, CPAR2_503490, CPAR2_503495, CPAR2_503550, CPAR2_503560, TOS1, CPAR2_503690, CPAR2_503700, CPAR2_503710, CPAR2_503720, CPAR2_503730, CPAR2_503860, CPAR2_503880, CPAR2_503930, CPAR2_503980, CPAR2_503990, CPAR2_504000, CPAR2_504040, CPAR2_504080,
CPAR2_504090, CPAR2_504110, CPAR2_600370, CPAR2_600390, CPAR2_600400, CPAR2_600610, CPAR2_600640, CPAR2_600650, CPAR2_600660, CPAR2_600670, CPAR2_600750, CPAR2_600760, CPAR2_600770, CPAR2_600780, CPAR2_600870, CPAR2_600930, CPAR2_601080, CPAR2_601120, CPAR2_601180, CPAR2_601190, CPAR2_601320, CPAR2_601330, CPAR2_601410, CPAR2_601420, CPAR2_601480,
CPAR2_601490, CPAR2_601550, CPAR2_601590, CPAR2_601710, CPAR2_601720, CPAR2_601750, CPAR2_601760, CPAR2_601770, CPAR2_601820, CPAR2_601830, CPAR2_601840, CPAR2_601910, CPAR2_601920, CPAR2_601925, CPAR2_602000, CPAR2_602010, CPAR2_602030, CPAR2_602040, CPAR2_602330, CPAR2_602340, CPAR2_602350, CPAR2_602420, CPAR2_602460, CPAR2_602500, CPAR2_602510,
CPAR2_602520, CPAR2_602540, CPAR2_602570, CPAR2_602580, CPAR2_602590, CPAR2_602600, CPAR2_602620, CPAR2_602650, CPAR2_602660, CPAR2_602680, CPAR2_602750, CPAR2_602760, CPAR2_602840, CPAR2_602930, CPAR2_602990, MDR1B, CPAR2_603020, CPAR2_603050, CPAR2_603060, CPAR2_603070, CPAR2_603080, SUN41, CPAR2_603100, CPAR2_603130, CPAR2_603260,
CPAR2_603270, PGA59, CPAR2_603375, CPAR2_603380, CPAR2_603400, CPAR2_603410, CPAR2_603440, CPAR2_603450, CPAR2_603530, CPAR2_603590, CPAR2_603610, CPAR2_603690, CPAR2_603700, CPAR2_700090, CPAR2_700120, CPAR2_700190, CPAR2_700240, CPAR2_700250, CPAR2_700330, CPAR2_700340, CPAR2_700370, CPAR2_700380, CPAR2_700390, CPAR2_700420, CPAR2_700450,
CPAR2_700500, CPAR2_700510, CPAR2_700520, CPAR2_700530, CPAR2_700550, CPAR2_700560, CPAR2_700630, CPAR2_700640, CPAR2_700650, CPAR2_700730, CPAR2_700800, CPAR2_700810, CPAR2_700850, CPAR2_700860, CPAR2_700890, CPAR2_700950, CPAR2_700960, CPAR2_700970, CPAR2_700980, CPAR2_700990, CPAR2_701000, CPAR2_701070, CPAR2_701090, CPAR2_701100, CPAR2_701220,
CPAR2_701230, CPAR2_701470, CPAR2_701480, CPAR2_701490, CPAR2_701500, CPAR2_701510, CPAR2_701630, CPAR2_701650, CPAR2_701750, CPAR2_701820, CPAR2_701870, CPAR2_701880, CPAR2_701890, CPAR2_701910, CPAR2_702030, CPAR2_702080, CPAR2_702100, CPAR2_702110, CPAR2_702150, CPAR2_702230, CPAR2_702260, CPAR2_702320, CPAR2_702330, CPAR2_702460, CPAR2_702470,
CPAR2_702510, CPAR2_702560, CPAR2_702570, CPAR2_702580, CPAR2_702640, CPAR2_702690, CPAR2_702700, CPAR2_702710, SAP91, CPAR2_702740, CPAR2_702810, CPAR2_702820, CPAR2_702830, CPAR2_702920, CPAR2_702930, CPAR2_702980, CPAR2_702990, CPAR2_703040, CPAR2_703070, CPAR2_703080, CPAR2_703140, CPAR2_703160, CPAR2_703180, CPAR2_703210, CPAR2_703220,
CPAR2_703260, CPAR2_703310, CPAR2_703320, CPAR2_703360, CPAR2_703370, CPAR2_703380, CPAR2_703390, CPAR2_703460, CPAR2_703650, CPAR2_703700, CPAR2_703710, CPAR2_703720, CPAR2_703880, CPAR2_704040, CPAR2_704120, CPAR2_704130, CPAR2_704160, CPAR2_704210, CPAR2_704220, CPAR2_704250, CPAR2_704260, HBT1, REP1, CPAR2_800090, CPAR2_800200,
GZF3, CPAR2_800230, CPAR2_800240, CPAR2_800300, CPAR2_800350, CPAR2_800360, CPAR2_800370, CPAR2_800380, CPAR2_800410, CPAR2_800430, CPAR2_800440, CPAR2_800510, CPAR2_800520, CPAR2_800530, CPAR2_800670, CPAR2_800680, CPAR2_800720, CPAR2_800760, CPAR2_800860, CPAR2_800870, CPAR2_800950, CPAR2_800960, CPAR2_800980, CPAR2_801030, CPAR2_801040,
CPAR2_801090, CPAR2_801100, CPAR2_801110, CPAR2_801190, CPAR2_801200, CPAR2_801310, CPAR2_801430, CPAR2_801480, CPAR2_801490, CPAR2_801500, CPAR2_801510, CPAR2_801610, CPAR2_801650, CPAR2_801655, CPAR2_801710, CPAR2_801720, CPAR2_801780, CPAR2_801790, CPAR2_801820, CPAR2_801830, CPAR2_801850, FAD3, CPAR2_801950, CPAR2_801960, CPAR2_801990,
CPAR2_802000, CPAR2_802070, CPAR2_802250, CPAR2_802270, CPAR2_802420, CPAR2_802550, CPAR2_802630, CPAR2_802640, CPAR2_802690, CPAR2_802720, CPAR2_802840, CPAR2_802980, CPAR2_803360, CPAR2_803370, CPAR2_803450, CPAR2_803460, CPAR2_803470, CPAR2_803500, CPAR2_803750, CPAR2_803800, CPAR2_803810, CPAR2_803820, CPAR2_803830, CPAR2_803850, CPAR2_803860,
CPAR2_803870, CPAR2_803920, CPAR2_804130, CPAR2_804150, CPAR2_804320, CPAR2_804410, CPAR2_804420, CPAR2_804460, CPAR2_804590, CPAR2_804610, CPAR2_804640, CPAR2_804650, CPAR2_804740, CPAR2_804750, CPAR2_804760, CPAR2_804810, CPAR2_804820, CPAR2_804840, CPAR2_804950, CPAR2_804980, CPAR2_804990, CPAR2_805000, CPAR2_805090, CPAR2_805160, CPAR2_805190,
CPAR2_805240, CPAR2_805250, CPAR2_805340, CPAR2_805350, CPAR2_805400, CPAR2_805450, CPAR2_805590, CPAR2_805620, CPAR2_805640, CPAR2_805650, CPAR2_805780, CPAR2_805790, CPAR2_805900, CPAR2_805910, CPAR2_805920, CPAR2_805930, CPAR2_805950, CPAR2_805960, CPAR2_805980, CPAR2_805990, CPAR2_806010, CPAR2_806030, CPAR2_806040, CPAR2_806230, CPAR2_806300,
CPAR2_806310, CPAR2_806480, PIR1, CPAR2_806500, CPAR2_806520, CPAR2_806580, CPAR2_806620, CPAR2_806630, CPAR2_806640, CPAR2_806740, CPAR2_806750, CPAR2_806780, CPAR2_806830, CPAR2_806840, CPAR2_806890, CPAR2_806900, CPAR2_806920, CPAR2_807030, CPAR2_807040, CPAR2_807080, CPAR2_807090, CPAR2_807110, CPAR2_807120, CPAR2_807280, CPAR2_807320,
CPAR2_807360, CPAR2_807380, CPAR2_807440, CPAR2_807450, CPAR2_807510, CPAR2_807520, CPAR2_807580, CPAR2_807590, CPAR2_807820, CPAR2_807870, CPAR2_807880, CPAR2_807890, CPAR2_807910, CPAR2_807950, CPAR2_807980, CPAR2_808000, CPAR2_808010, CPAR2_808020, CPAR2_808060, CPAR2_808070, CPAR2_808100, CPAR2_808160, CPAR2_808170, CPAR2_808250, CPAR2_808280,
CPAR2_808290, CPAR2_808300, CPAR2_808330, CPAR2_808400, CPAR2_808550, CPAR2_808560, CPAR2_808570, CPAR2_808610, CPAR2_808620, CPAR2_808630, CPAR2_808660, CPAR2_808670, CPAR2_808810, PLB51, CPAR2_808940, CPAR2_808950, CPAR2_809040, CPAR2_809050, CPR-C2, CUP9, CYC1, DAC1, EFG1, FAV2, FET3,
FRP1, FTR1, GAD1, GAL1, GAL10, GAL102, GAL7, GAP2, GCN4, GDH3, HGC1, HIS7, HOM2, HOM3, ICL1, KGD1, KRE1, LIP1, LIP2, LPD1, LPG20, LSC1, MDR1, MIP1, MLS1,
MLT1, MNX2, NAG4, NCE103, NTC1, NUC1, OYE32, PCL1, PDC11, PDI1, PGA23, PGA30, PGA62, PGI1, PMA1, PTR2, RBT1, RTA3, SADH, SCH9, SCR2, SMF12, STP4, TPO3, XOG1,
YWP1

ChIP-seq (direct evidence; PMID 23895281). Strain CDC317. Condition: YPD 30.C. Genes bound (1276):
ACO1, ARG1, ARO4, BCR1, BUD16, CFL5, CHA1, COF1, COX15, COX4, CPAR2_100090, CPAR2_100330, CPAR2_100350, HBT4, CPAR2_100490, CPAR2_100560, CPAR2_100650, CPAR2_100660, CPAR2_100670, CPAR2_100770, CPAR2_100830, CPAR2_100940, CPAR2_100950, CPAR2_100980, CPAR2_100990,
CPAR2_101020, CPAR2_101050, CPAR2_101060, CPAR2_101110, CPAR2_101120, CPAR2_101240, CPAR2_101330, CPAR2_101340, CPAR2_101350, CPAR2_101620, CPAR2_101670, CPAR2_101680, CPAR2_101760, CPAR2_101860, CPAR2_101890, CPAR2_101900, CPAR2_101960, CPAR2_101970, CPAR2_101990, CPAR2_102000, CPAR2_102020, CPAR2_102030, CPAR2_102040, CPAR2_102050, CPAR2_102060,
CPAR2_102120, CPAR2_102210, CPAR2_102220, CPAR2_102270, CPAR2_102280, CPAR2_102350, CPAR2_102400, CPAR2_102440, CPAR2_102470, CPAR2_102480, CPAR2_102560, CPAR2_102750, CPAR2_102780, CPAR2_102830, CPAR2_102850, CPAR2_102930, CPAR2_103050, CPAR2_103080, CPAR2_103260, CPAR2_103270, CPAR2_103410, CPAR2_103430, CPAR2_103440, CPAR2_103640, CPAR2_103650,
HAC1, CPAR2_103750, CPAR2_103900, CPAR2_103920, CPAR2_103930, CPAR2_103960, CPAR2_103970, CPAR2_103980, CPAR2_104150, CPAR2_104190, CPAR2_104250, CPAR2_104280, CPAR2_104290, CPAR2_104300, CPAR2_104430, CPAR2_104440, CPAR2_104450, CPAR2_104460, CPAR2_104600, CPAR2_104620, CPAR2_104680, CPAR2_104690, CPAR2_104740, CPAR2_104750, CPAR2_104930,
CPAR2_104940, CPAR2_104950, CPAR2_104970, CPAR2_104980, CPAR2_105000, CPAR2_105010, CPAR2_105060, CPAR2_105070, CPAR2_105080, CPAR2_105150, CPAR2_105360, CPAR2_105370, CPAR2_105430, CPAR2_105470, CPAR2_105560, CPAR2_105670, CPAR2_105690, CPAR2_105700, CPAR2_105730, CPAR2_105740, CPAR2_105750, CPAR2_105760, CPAR2_105860, CPAR2_105910, CPAR2_105960,
CPAR2_105970, CPAR2_105990, CPAR2_106110, CPAR2_106120, CPAR2_106190, CPAR2_106200, FKS1, CPAR2_106530, CPAR2_106550, CPAR2_106560, CPAR2_106600, CPAR2_106610, CPAR2_106900, CPAR2_106920, CPAR2_106930, SSA2, CPAR2_106950, CPAR2_106960, CPAR2_107010, CPAR2_107020, CPAR2_107030, CPAR2_107090, CPAR2_107100, CPAR2_107150, CPAR2_107160,
CPAR2_107170, CPAR2_107270, CPAR2_107300, CPAR2_107320, CPAR2_107330, CPAR2_107350, CPAR2_107360, CPAR2_107500, CPAR2_107580, CPAR2_107620, CPAR2_107630, CPAR2_107900, CPAR2_107930, CPAR2_107940, CPAR2_107960, CPAR2_108050, CPAR2_108060, CPAR2_108230, CPAR2_108270, CPAR2_108280, CPAR2_108320, CPAR2_108370, CPAR2_108520, ECM33, CPAR2_108770,
CPAR2_108840, CPAR2_108880, CPAR2_108890, CPAR2_109210, CPAR2_109220, CPAR2_109250, CPAR2_109260, CPAR2_109270, CPAR2_109410, CPAR2_109500, CPAR2_109510, CPAR2_109580, CPAR2_109590, CPAR2_109600, CPAR2_109630, CPAR2_109650, PHR2, CPAR2_109680, CPAR2_109800, CPAR2_109900, CPAR2_109910, CPAR2_109920, CPAR2_109930, CPAR2_109990, CPAR2_110000,
CPAR2_110010, CPAR2_110150, CPAR2_110160, CPAR2_110170, CPAR2_110210, CPAR2_110280, CPAR2_110290, CPAR2_110300, CPAR2_110310, CPAR2_110360, CPAR2_110370, CPAR2_110420, CPAR2_110430, CPAR2_200150, CPAR2_200280, CPAR2_200500, CPAR2_200520, CPAR2_200580, CPAR2_200640, CPAR2_200740, CPAR2_200780, UGA3, CPAR2_200830, CPAR2_200840, CPAR2_200930,
CPAR2_200970, CPAR2_201020, CPAR2_201030, CPAR2_201290, ERG2, CPAR2_201500, CPAR2_201510, CPAR2_201540, CPAR2_201900, CPAR2_201910, CPAR2_201920, CPAR2_202000, CPAR2_202070, CPAR2_202110, CPAR2_202120, CPAR2_202130, CPAR2_202250, CPAR2_202260, CPAR2_202420, CPAR2_202440, CPAR2_202450, CPAR2_202480, CPAR2_202490, CPAR2_202500, CPAR2_202530,
CPAR2_202540, CPAR2_202550, CPAR2_202580, CPAR2_202620, CPAR2_202640, CPAR2_202700, CPAR2_202710, CPAR2_202800, CPAR2_202850, CPAR2_202860, CPAR2_202930, CPAR2_202940, CPAR2_202950, CPAR2_203050, CPAR2_203060, CPAR2_203160, CPAR2_203210, CPAR2_203220, CPAR2_203310, CPAR2_203320, CPAR2_203350, CPAR2_203360, CPAR2_203480, CPAR2_203490, GND1,
CPAR2_203530, CPAR2_203540, CPAR2_203580, CPAR2_203610, CPAR2_203720, CPAR2_204170, CPAR2_204180, CPAR2_204190, CPAR2_204200, CPAR2_204260, CPAR2_204270, CPAR2_204300, CPAR2_204310, CPAR2_204330, CPAR2_204340, CPAR2_204380, CPAR2_204390, CPAR2_204400, CPAR2_204420, CPAR2_204580, CPAR2_204620, CPAR2_204630, CPAR2_204690, CPAR2_204700, CPAR2_204730,
CPAR2_204740, HBT2, CPAR2_204850, CPAR2_204890, CPAR2_204950, CPAR2_204960, CPAR2_204970, CPAR2_205040, CPAR2_205050, CPAR2_205070, CPAR2_205110, CPAR2_205120, CPAR2_205150, CPAR2_205160, CPAR2_205170, CPAR2_205180, CPAR2_205440, CPAR2_205570, CPAR2_205610, CPAR2_205690, CPAR2_205850, CPAR2_205860, CPAR2_205960, CPAR2_206000, CPAR2_206020,
CPAR2_206120, CPAR2_206130, CPAR2_206250, CPAR2_206270, CPAR2_206280, CPAR2_206290, CPAR2_206320, CPAR2_206330, CPAR2_206480, CPAR2_206490, CPAR2_206500, CPAR2_206570, CPAR2_206630, CPAR2_206720, CPAR2_206730, CPAR2_206740, CPAR2_206780, CPAR2_206800, CPAR2_206810, CPAR2_206920, CPAR2_207040, CPAR2_207050, CPAR2_207060, CPAR2_207090, CPAR2_207100,
CPAR2_207110, CPAR2_207200, CPAR2_207210, CPAR2_207300, CPAR2_207530, CPAR2_207580, CPAR2_207590, CPAR2_207700, CPAR2_207720, CPAR2_207750, CPAR2_207760, CPAR2_207770, CPAR2_207780, CPAR2_207790, CPAR2_207800, CPAR2_207810, CPAR2_207820, CPAR2_207830, CPAR2_207850, CPAR2_207860, CPAR2_207870, CPAR2_207900, CPAR2_207910, CPAR2_207940, CPAR2_207980,
CPAR2_207990, CPAR2_208020, CPAR2_208100, CPAR2_208110, CPAR2_208120, CPAR2_208140, CPAR2_208160, CPAR2_208190, CPAR2_208200, CPAR2_208270, CPAR2_208460, CPAR2_208500, CPAR2_208620, CPAR2_208770, CPAR2_208780, CPAR2_208800, CPAR2_208860, CPAR2_208870, CPAR2_208960, CPAR2_208970, CPAR2_209020, CPAR2_209050, CPAR2_209060, CPAR2_209100, CPAR2_209360,
CPAR2_209570, CPAR2_209580, CPAR2_209690, CPAR2_209730, CPAR2_209740, CPAR2_209750, CPAR2_209780, CPAR2_210000, CPAR2_210010, CPAR2_210130, CPAR2_210140, CPAR2_210230, CPAR2_210240, CPAR2_210310, CPAR2_210320, CPAR2_210360, CPAR2_210370, CPAR2_210390, CPAR2_210400, CPAR2_210410, CPAR2_210460, CPAR2_210470, CPAR2_210520, CPAR2_210610, CPAR2_210620,
CPAR2_210680, CPAR2_210690, CPAR2_210870, CPAR2_210890, CPAR2_211030, CPAR2_211130, CPAR2_211230, CPAR2_211350, CPAR2_211380, CPAR2_211420, CPAR2_211430, CPAR2_211470, CPAR2_211480, CPAR2_211640, CPAR2_211650, CPAR2_211730, CPAR2_211750, CPAR2_211760, CPAR2_211770, CPAR2_211830, CPAR2_211840, CPAR2_211920, CPAR2_211990, CPAR2_212000, CPAR2_212110,
CPAR2_212120, CPAR2_212160, CPAR2_212180, CPAR2_212350, CPAR2_212500, CPAR2_212520, CPAR2_212530, CPAR2_212620, CPAR2_212750, CPAR2_212850, CPAR2_212860, CPAR2_212870, CPAR2_212880, CPAR2_213060, CPAR2_213070, CPAR2_213100, CPAR2_213180, CPAR2_213420, CPAR2_213430, CPAR2_213530, CPAR2_213540, CPAR2_213600, NDT80, CPAR2_213650, CPAR2_213850,
CPAR2_213910, CPAR2_213920, CPAR2_213930, CPAR2_214000, CPAR2_214010, CPAR2_214040, CPAR2_300080, CPAR2_300100, CPAR2_300180, CPAR2_300190, CPAR2_300250, CPAR2_300260, CPAR2_300340, CPAR2_300350, CPAR2_300420, CPAR2_300430, CPAR2_300470, CPAR2_300480, CPAR2_300560, CPAR2_300570, CPAR2_300660, CPAR2_300670, CPAR2_300790, CPAR2_300800, CPAR2_300910,
CPAR2_300920, CPAR2_301020, CPAR2_301030, CPAR2_301150, CPAR2_301160, CPAR2_301170, CPAR2_301180, CPAR2_301310, CPAR2_301320, CPAR2_301330, CPAR2_301350, CPAR2_301390, CPAR2_301430, CPAR2_301440, CPAR2_301470, CPAR2_301520, CPAR2_301530, CPAR2_301600, CPAR2_301610, CPAR2_301640, CPAR2_301730, CPAR2_301740, CPAR2_301750, CPAR2_301860, CPAR2_302060,
CPAR2_302100, CPAR2_302110, CPAR2_302170, CPAR2_302230, CPAR2_302240, CPAR2_302510, CPAR2_302520, CPAR2_302540, CPAR2_302550, CPAR2_302555, CPAR2_302560, CPAR2_302570, CPAR2_302580, CPAR2_302620, CPAR2_302640, CPAR2_302740, CPAR2_302790, CPAR2_302800, CPAR2_302880, CPAR2_302890, CPAR2_302960, CPAR2_302990, CPAR2_303000, CPAR2_303270, CPAR2_303280,
CPAR2_303300, CPAR2_303400, CPAR2_303410, CPAR2_303520, CPAR2_303530, CPAR2_303670, CPAR2_303750, CPAR2_303760, CPAR2_303770, CPAR2_303780, CPAR2_303820, CPAR2_303830, CPAR2_303840, CPAR2_303850, CPAR2_303860, CPAR2_303870, CPAR2_303880, CPAR2_303980, CPAR2_304010, CPAR2_304020, CPAR2_304080, CPAR2_304090, CPAR2_304100, CPAR2_304150, CPAR2_304160,
CPAR2_304220, CPAR2_304230, CPAR2_304300, CPAR2_304310, CPAR2_400030, CPAR2_400150, CPAR2_400160, CPAR2_400240, CPAR2_400250, CPAR2_400330, CPAR2_400400, CPAR2_400410, CPAR2_400500, CPAR2_400510, CPAR2_400570, CPAR2_400620, CPAR2_400630, CPAR2_400880, CPAR2_400920, CPAR2_400970, CPAR2_400980, CPAR2_401140, CPAR2_401150, CPAR2_401180, CPAR2_401190,
CPAR2_401210, CPAR2_401220, CPAR2_401230, CPAR2_401290, CPAR2_401320, CPAR2_401330, CPAR2_401340, CPAR2_401360, CPAR2_401370, CPAR2_401380, CPAR2_401390, CPAR2_401420, CPAR2_401460, CPAR2_401470, CPAR2_401500, CPAR2_401540, CPAR2_401550, CPAR2_401560, CPAR2_401610, CPAR2_401660, CPAR2_401740, CPAR2_401960, CPAR2_402070, CPAR2_402080, CPAR2_402090,
CPAR2_402120, CPAR2_402280, CPAR2_402450, CPAR2_402460, CPAR2_402470, CPAR2_402610, CPAR2_402890, CPAR2_403110, CPAR2_403150, CPAR2_403160, CPAR2_403210, CPAR2_403220, CPAR2_403280, CPAR2_403290, CPAR2_403470, HWP1, CPAR2_403590, CPAR2_403600, CPAR2_403610, CPAR2_403810, CPAR2_403820, CPAR2_403880, CPAR2_403920, CPAR2_403960, CPAR2_404080,
CPAR2_404090, CPAR2_404100, CPAR2_404110, CPAR2_404120, CPAR2_404190, CPAR2_404240, CPAR2_404390, CPAR2_404400, CPAR2_404490, CPAR2_404500, CPAR2_404550, CPAR2_404580, CPAR2_404660, CPAR2_404740, CPAR2_404750, CPAR2_404760, ALS6, ALS7, CPAR2_404820, CPAR2_404830, CPAR2_404840, CPAR2_404880, CPAR2_404940, CPAR2_405050, CPAR2_405080,
CPAR2_405140, CPAR2_405150, CPAR2_405160, CPAR2_405190, CPAR2_405240, CPAR2_405250, CPAR2_405260, CPAR2_405270, CPAR2_405280, CPAR2_405330, CPAR2_405340, CPAR2_405390, CPAR2_405400, CPAR2_405410, CPAR2_405470, CPAR2_405480, CPAR2_405490, CPAR2_405500, NCE102, CPAR2_405570, CPAR2_405730, CPAR2_405750, CPAR2_405760, CPAR2_405950, CPAR2_405960,
CPAR2_406030, CPAR2_406050, CPAR2_406110, CPAR2_406120, CPAR2_406140, CPAR2_406160, CPAR2_406530, CPAR2_406540, CPAR2_406700, CPAR2_406960, CPAR2_406970, CPAR2_407060, CPAR2_407070, CPAR2_407130, CPAR2_407140, CPAR2_407170, CPAR2_407200, CPAR2_407210, CPAR2_407320, MP65, CPAR2_407450, CPAR2_407490, CPAR2_407570, CPAR2_407590, CPAR2_407630,
CPAR2_407640, CPAR2_407750, CPAR2_407870, CPAR2_407880, CPAR2_407920, CPAR2_407930, CPAR2_407950, CPAR2_407960, CPAR2_407970, CPAR2_407980, CPAR2_500020, CPAR2_500160, CPAR2_500170, CPAR2_500220, CPAR2_500390, CPAR2_500400, CPAR2_500410, CPAR2_500480, CPAR2_500490, CPAR2_500500, CPAR2_500550, CPAR2_500610, CPAR2_500620, CPAR2_500720, CPAR2_500870,
CPAR2_500880, CPAR2_500890, CPAR2_500910, SAP10, CPAR2_500930, CPAR2_501030, CPAR2_501110, CPAR2_501290, CPAR2_501370, CPAR2_501460, CPAR2_501470, CPAR2_501500, CPAR2_501520, CPAR2_501580, CPAR2_501590, CPAR2_501600, CPAR2_501610, CPAR2_501670, CPAR2_501680, CPAR2_501710, CPAR2_501720, CPAR2_501800, CPAR2_501870, CPAR2_502050, CPAR2_502060,
CPAR2_502070, CPAR2_502110, CHT22, CHT21, CHT2, CPAR2_502170, CPAR2_502180, CPAR2_502250, CPAR2_502260, CPAR2_502270, CPAR2_502280, CPAR2_502290, CPAR2_502310, CPAR2_502340, CPAR2_502420, CPAR2_502430, CPAR2_502460, CPAR2_502470, CPAR2_502700, CPAR2_502780, CPAR2_502790, CPAR2_502800, CPAR2_502810, CPAR2_502860, CPAR2_502870,
CPAR2_502880, CPAR2_502960, CPAR2_503020, CPAR2_503030, CPAR2_503410, CPAR2_503420, CPAR2_503480, CPAR2_503490, CPAR2_503495, CPAR2_503550, CPAR2_503560, TOS1, CPAR2_503690, CPAR2_503700, CPAR2_503710, CPAR2_503720, CPAR2_503730, CPAR2_503860, CPAR2_503880, CPAR2_503930, CPAR2_503980, CPAR2_503990, CPAR2_504000, CPAR2_504040, CPAR2_504080,
CPAR2_504090, CPAR2_504110, CPAR2_600370, CPAR2_600390, CPAR2_600400, CPAR2_600610, CPAR2_600640, CPAR2_600650, CPAR2_600660, CPAR2_600670, CPAR2_600750, CPAR2_600760, CPAR2_600770, CPAR2_600780, CPAR2_600870, CPAR2_600930, CPAR2_601080, CPAR2_601120, CPAR2_601180, CPAR2_601190, CPAR2_601320, CPAR2_601330, CPAR2_601410, CPAR2_601420, CPAR2_601480,
CPAR2_601490, CPAR2_601550, CPAR2_601590, CPAR2_601710, CPAR2_601720, CPAR2_601750, CPAR2_601760, CPAR2_601770, CPAR2_601820, CPAR2_601830, CPAR2_601840, CPAR2_601910, CPAR2_601920, CPAR2_601925, CPAR2_602000, CPAR2_602010, CPAR2_602030, CPAR2_602040, CPAR2_602330, CPAR2_602340, CPAR2_602350, CPAR2_602420, CPAR2_602460, CPAR2_602500, CPAR2_602510,
CPAR2_602520, CPAR2_602540, CPAR2_602570, CPAR2_602580, CPAR2_602590, CPAR2_602600, CPAR2_602620, CPAR2_602650, CPAR2_602660, CPAR2_602680, CPAR2_602750, CPAR2_602760, CPAR2_602840, CPAR2_602930, CPAR2_602990, MDR1B, CPAR2_603020, CPAR2_603050, CPAR2_603060, CPAR2_603070, CPAR2_603080, SUN41, CPAR2_603100, CPAR2_603130, CPAR2_603260,
CPAR2_603270, PGA59, CPAR2_603375, CPAR2_603380, CPAR2_603400, CPAR2_603410, CPAR2_603440, CPAR2_603450, CPAR2_603530, CPAR2_603590, CPAR2_603610, CPAR2_603690, CPAR2_603700, CPAR2_700090, CPAR2_700120, CPAR2_700190, CPAR2_700240, CPAR2_700250, CPAR2_700330, CPAR2_700340, CPAR2_700370, CPAR2_700380, CPAR2_700390, CPAR2_700420, CPAR2_700450,
CPAR2_700500, CPAR2_700510, CPAR2_700520, CPAR2_700530, CPAR2_700550, CPAR2_700560, CPAR2_700630, CPAR2_700640, CPAR2_700650, CPAR2_700730, CPAR2_700800, CPAR2_700810, CPAR2_700850, CPAR2_700860, CPAR2_700890, CPAR2_700950, CPAR2_700960, CPAR2_700970, CPAR2_700980, CPAR2_700990, CPAR2_701000, CPAR2_701070, CPAR2_701090, CPAR2_701100, CPAR2_701220,
CPAR2_701230, CPAR2_701470, CPAR2_701480, CPAR2_701490, CPAR2_701500, CPAR2_701510, CPAR2_701630, CPAR2_701650, CPAR2_701750, CPAR2_701820, CPAR2_701870, CPAR2_701880, CPAR2_701890, CPAR2_701910, CPAR2_702030, CPAR2_702080, CPAR2_702100, CPAR2_702110, CPAR2_702150, CPAR2_702230, CPAR2_702260, CPAR2_702320, CPAR2_702330, CPAR2_702460, CPAR2_702470,
CPAR2_702510, CPAR2_702560, CPAR2_702570, CPAR2_702580, CPAR2_702640, CPAR2_702690, CPAR2_702700, CPAR2_702710, SAP91, CPAR2_702740, CPAR2_702810, CPAR2_702820, CPAR2_702830, CPAR2_702920, CPAR2_702930, CPAR2_702980, CPAR2_702990, CPAR2_703040, CPAR2_703070, CPAR2_703080, CPAR2_703140, CPAR2_703160, CPAR2_703180, CPAR2_703210, CPAR2_703220,
CPAR2_703260, CPAR2_703310, CPAR2_703320, CPAR2_703360, CPAR2_703370, CPAR2_703380, CPAR2_703390, CPAR2_703460, CPAR2_703650, CPAR2_703700, CPAR2_703710, CPAR2_703720, CPAR2_703880, CPAR2_704040, CPAR2_704120, CPAR2_704130, CPAR2_704160, CPAR2_704210, CPAR2_704220, CPAR2_704250, CPAR2_704260, HBT1, REP1, CPAR2_800090, CPAR2_800200,
GZF3, CPAR2_800230, CPAR2_800240, CPAR2_800300, CPAR2_800350, CPAR2_800360, CPAR2_800370, CPAR2_800380, CPAR2_800410, CPAR2_800430, CPAR2_800440, CPAR2_800510, CPAR2_800520, CPAR2_800530, CPAR2_800670, CPAR2_800680, CPAR2_800720, CPAR2_800760, CPAR2_800860, CPAR2_800870, CPAR2_800950, CPAR2_800960, CPAR2_800980, CPAR2_801030, CPAR2_801040,
